Transport, ER membrane to nucleus in Yarrowia lipolytica CLIB122
Subsystem of OptFlux repository model iYali4, a genome-scale metabolic model of Yarrowia lipolytica CLIB122. It holds 1 reaction.

- 1-phosphatidyl-1D-myo-inositol [endoplasmic reticulum membrane] <-> 1-phosphatidyl-1D-myo-inositol [nucleus]. 1-phosphatidyl-1D-myo-inositol transport, ER membrane-nucleus, no gene assigned.